Organism: Homo sapiens

Regulation collected from pathway and interaction resources:
SP1 (Transcription factor Sp1) induces transcription of [this gene product] [DoRothEA-A, ExTRI, GEREDB, HTRI, HTRIdb, NTNU.Curated, TRRUST, DoRothEA confidence A; PMID 20180024]
SP3 (Transcription factor Sp3) induces transcription of [this gene product] [ExTRI, GEREDB, HTRI, HTRIdb, NTNU.Curated, DoRothEA confidence D; PMID 20180024]
Binding partners, no direction known: CENPT [BioGRID, HINT, IntAct; PMID 25775162, 19533040, 22304917, 33961781, 35420891, 35525244, 36085283]

Intercellular roles and location: intracellular, transmembrane

Target: CENPW
Identifier: Q5EE01
Protein name: Centromere protein W